Schematic representation of the de novo CCM biosynthesis pathway
Biosynthesis of cis,cis-Muconic Acid and Its Aromatic Precursors, Catechol and Protocatechuic Acid, from Renewable Feedstocks by Saccharomyces cerevisiae. Christian Weber, et al. Appl Environ Microbiol. 2012 Dec;78(23):8421-8430. PMC3497357, F1

Schematic representation of the de novo CCM biosynthesis pathway. The central intermediates of the pathway shown are PEP (step 1), E4P (step 2), DAHP (step 3), 3-dehydroquinate (3-DHQ; step 4), 3-DHS (step 5), PCA (step 6), catechol (step 7), CCM (step 8), and adipic acid (step 9). Adipic acid can be produced by chemical hydrogenation (dashed arrow). Bold arrows indicate heterologous enzymatic reactions: 3-DHSD, 3-DHS dehydratase; PCA-DC, PCA decarboxylase; CDO, catechol 1,2-dioxygenase. Undesired yeast metabolic reactions are indicated by gray arrows.

Possible Homo sapiens genes, matched automatically to the figure's text: PAEP, CDON
